Pola1 (MGI:MGI:99660)
Organism: Mus musculus
Type: Gene Ontology causal activity model

Annotated activities:
- Pola1 has DNA-directed DNA polymerase activity [direct assay: PMID 9584195]
- Pola1 acts causally upstream of or within DNA replication [mutant phenotype: PMID 8125989]
- Pola1 has protein binding; input Pola2 [physical interaction: PMID 9584195]
Other statements:
- Pola1 (located in nucleus) [direct assay: PMID 9584195]
- Pola1 (part of alpha DNA polymerase:primase complex) [direct assay: PMID 9584195]